XB-ART-56813: Novel truncating mutations in CTNND1 cause a dominant craniofacial and cardiac syndrome. PMID:32196547
GO-CAM causal activity model. Organism: Xenopus tropicalis.

Activities in causal order:
1. protein binding, enabled by cdh1 [author statement supported by traceable reference: PMID 32196547]
   input: ctnnd1 [PMID 32196547]
   is causally upstream of or within epithelial structure maintenance [author statement supported by traceable reference: PMID 32196547]

2. protein binding, enabled by ctnnd1 [author statement supported by traceable reference: PMID 32196547]
   input: cdh1 [PMID 32196547]
   is causally upstream of or within epithelial structure maintenance [author statement supported by traceable reference: PMID 32196547]

3. activity of ctnnd1 [mutant phenotype: PMID 32196547]
   is causally upstream of or within step 4 (skeletal myofibril assembly) [mutant phenotype: PMID 32196547]

4. skeletal myofibril assembly
   part of: muscle tissue development (occurs in rectus abdominis muscle) [PMID 32196547]

5. activity of ctnnd1 [mutant phenotype: PMID 32196547]
   is causally upstream of or within step 6 (heart looping) [mutant phenotype: PMID 32196547]

6. heart looping
   part of: heart development [PMID 32196547]

7. activity of ctnnd1 [mutant phenotype: PMID 32196547]
   is causally upstream of or within cranial skeletal system development [mutant phenotype: PMID 32196547]

Gene products: cdh1, ctnnd1